5,10-methylenetetrahydromethanopterin + NAD(+) = 5,10-methenyl-5,6,7,8-tetrahydromethanopterin + NADH
Rhea reaction RHEA:53384

Participants:
- 5,10-methylenetetrahydromethanopterin [5,10-methylenetetrahydromethanopterin(3−)]: CHEBI:57818; formula C31H42N6O16P, charge -3; SMILES C[C@@H]1Nc2nc(N)[nH]c(=O)c2N2CN(c3ccc(C[C@H](O)[C@H](O)[C@H](O)CO[C@H]4O[C@H](COP(=O)([O-])O[C@@H](CCC(=O)[O-])C(=O)[O-])[C@@H](O)[C@H]4O)cc3)[C@H](C)[C@@H]12
- NAD(+) [NAD(1−)]: CHEBI:57540; formula C21H26N7O14P2, charge -1; SMILES NC(=O)c1ccc[n+]([C@@H]2O[C@H](COP(=O)([O-])OP(=O)([O-])OC[C@H]3O[C@@H](n4cnc5c(N)ncnc54)[C@H](O)[C@@H]3O)[C@@H](O)[C@H]2O)c1
- 5,10-methenyl-5,6,7,8-tetrahydromethanopterin [5,10-(methanylylidene)tetrahydromethanopterin(2−)]: CHEBI:58337; formula C31H41N6O16P, charge -2; SMILES C[C@@H]1Nc2nc(N)[nH]c(=O)c2[N+]2=CN(c3ccc(C[C@H](O)[C@H](O)[C@H](O)CO[C@H]4O[C@H](COP(=O)([O-])O[C@@H](CCC(=O)[O-])C(=O)[O-])[C@@H](O)[C@H]4O)cc3)[C@H](C)[C@@H]12
- NADH [NADH(2−)]: CHEBI:57945; formula C21H27N7O14P2, charge -2; SMILES NC(=O)C1=CN([C@@H]2O[C@H](COP(=O)([O-])OP(=O)([O-])OC[C@H]3O[C@@H](n4cnc5c(N)ncnc54)[C@H](O)[C@@H]3O)[C@@H](O)[C@H]2O)C=CC1
Reaction SMILES (left to right): [H][C@]12[C@H](C)NC3=C(C(=O)NC(N)=N3)N1CN(C1=CC=C(C[C@H](O)[C@H](O)[C@H](O)CO[C@H]3O[C@H](COP(=O)([O-])O[C@@H](CCC(=O)[O-])C(=O)[O-])[C@@H](O)[C@H]3O)C=C1)[C@@H]2C.NC(=O)C1=CC=C[N+]([C@@H]2O[C@H](COP(=O)([O-])OP(=O)([O-])OC[C@H]3O[C@@H](N4C=NC5=C4N=CN=C5N)[C@H](O)[C@@H]3O)[C@@H](O)[C@H]2O)=C1>>[H][C@]12[C@H](C)NC3=C(C(=O)NC(N)=N3)[N+]1=CN(C1=CC=C(C[C@H](O)[C@H](O)[C@H](O)CO[C@H]3O[C@H](COP(=O)([O-])O[C@@H](CCC(=O)[O-])C(=O)[O-])[C@@H](O)[C@H]3O)C=C1)[C@@H]2C.NC(=O)C1=CN([C@@H]2O[C@H](COP(=O)([O-])OP(=O)([O-])OC[C@H]3O[C@@H](N4C=NC5=C4N=CN=C5N)[C@H](O)[C@@H]3O)[C@@H](O)[C@H]2O)C=CC1
Status: approved, chemically balanced.
Cross-references: KEGG R08059; MetaCyc RXN-2883

Enzymes curated in Swiss-Prot (1 proteins, 1 organisms):
- Methylorubrum extorquens (strain ATCC 14718 / DSM 1338 / JCM 2805 / NCIMB 9133 / AM1) (Methylobacterium extorquens): mtdB, NAD(P)-dependent methylenetetrahydromethanopterin dehydrogenase (O85012)

Literature: PMID:12176390
